Pathway figure: Enriched pathway analysis: The entities in the diagram colored purple are hits within positive gene list
Paper: Meta Analysis of Human AlzGene Database: Benefits and Limitations of Using C. elegans for the Study of Alzheimer's Disease and Co-morbid Conditions. Behrad Vahdati Nia, et al. Front Genet. 2017;8:55. PMC5427079, Figure 5
Possible Homo sapiens genes, matched automatically to the figure's text: NOTCH4, STXBP3, STX4

Caption: Enriched pathway analysis: The entities in the diagram colored purple are hits within positive gene list. Proteins are rectangles whereas elongated hexagons are complexes. Different Reactome pathways are highlighted in colors corresponding to their FDR values. (A) Lipid digestion, mobilization, and transport. (B) Metabolism of vitamins and cofactors. (C) Platelet activation, signaling, and aggregation. (D) Signaling by NOTCH4.
